Relations of Homo sapiens EXOC3L1 in Comparative Toxicogenomics Database, through Pathway Commons
This database curates links between chemicals and genes. Its gene-to-gene pairs are inferred by rule, often only because both genes are linked to the same chemical, so the cited papers may not show a direct effect.

EXOC3L1 has its expression controlled by PPARA [PMID 19710929].
EXOC3L1 is affected by BKM120 [PMID 36139627]; N-methyl-4-phenylpyridinium [PMID 24810058]; Resveratrol [PMID 23557933]; benzo[a]pyrene [PMID 27901495]; butanal [PMID 26079696]; iron dichloride [PMID 35984750]; paracetamol [PMID 26690555]; pirinixic acid [PMID 19710929]; sodium arsenite [PMID 34032870]; sotorasib [PMID 36139627]; trametinib [PMID 36139627]; valproic acid [PMID 29154799].